One subsystem of OptFlux repository model iOD907, a genome-scale metabolic model of Kluyveromyces lactis NRRL Y-1140: 1 reaction and 1 gene.

- C00118_D-Glyceraldehyde 3-phosphate_C3H7O6P <=> C00111_Glycerone phosphate_C3H7O6P in the cytoplasmic. R01015 C3 (D-Glyceraldehyde3-phosphate<=>Glyceronephosphate) (EC 5.3.1.1), encoded by TPI1_KLLA0F18832g. KEGG R01015.

Subsystem: Carbon fixation in photosynthetic organisms and Fructose and mannose metabolism and Glycolysis / Gluconeogenesis and Inositol phosphate metabolism